EC 2.7.4.16: thiamine-phosphate kinase (BRENDA)
Reaction: ATP + thiamine phosphate = ADP + thiamine diphosphate
Class: Transferases > Transferring phosphorus-containing groups > Phosphotransferases with a phosphate group as acceptor
Synonyms: ATP:thiamin-phosphate phosphotransferase, kinase, thiamin monophosphate (phosphorylating), More, thiamin monophosphatase, thiamin monophosphate kinase, thiamin monophosphokinase, thiamin phosphate kinase, thiamin pyrophosphokinase, thiamin-monophosphate kinase, thiamin-phosphate kinase, thiamine monophosphate kinase, thiamine monophosphokinase, ThiL, TP kinase
BRENDA pathways: pyrimidine metabolism; vitamin B1 metabolism
KEGG pathways: Pyrimidine metabolism; Thiamine metabolism
MetaCyc pathways: pyrimidine deoxyribonucleotide phosphorylation; pyrimidine deoxyribonucleotides biosynthesis from CTP; pyrimidine deoxyribonucleotides de novo biosynthesis I; pyrimidine deoxyribonucleotides de novo biosynthesis II; pyrimidine deoxyribonucleotides de novo biosynthesis III; pyrimidine deoxyribonucleotides de novo biosynthesis IV; superpathway of pyrimidine deoxyribonucleotides de novo biosynthesis (E. coli); thiamine diphosphate biosynthesis I (E. coli); thiamine diphosphate biosynthesis II (Bacillus); thiamine diphosphate salvage I; thiamine diphosphate salvage II

Protein:
- Escherichia coli, Pseudomonas aeruginosa [Melnick 2003, Kim 2020]
- K12; Escherichia coli [Nishino 1972]
- A0A0D5YC82; Acinetobacter baumannii, Acinetobacter baumannii AB5075-UW [Sullivan 2019]
- thiL (A3MTW6) (gene Pcal_0657 or THI80); Pyrobaculum calidifontis, Pyrobaculum calidifontis JCM 11548 [Hayashi 2015]
- thiL (O67883); Aquifex aeolicus [McCulloch 2008]
- thiL (P55881) (LT2); Salmonella enterica subsp. enterica serovar Typhimurium [Webb 1997]

Reaction and mechanism:
- ATP + thiamine phosphate = ADP + thiamine diphosphate (Aquifex aeolicus ThiL utilizes a direct, inline transfer of the gamma-phosphate of ATP to TMP rather than a phosphorylated enzyme intermediate, reaction mechanism, overview); Aquifex aeolicus [McCulloch 2008]

Natural substrates and products:
- ATP + thiamine phosphate -> ADP + thiamine diphosphate; Escherichia coli, Pyrobaculum calidifontis, Pyrobaculum calidifontis JCM 11548, Pseudomonas aeruginosa, Acinetobacter baumannii, Acinetobacter baumannii AB5075-UW [Nishino 1972, Hayashi 2015, Kim 2020, Sullivan 2019]
- ATP + thiamine phosphate -> ADP + thiamine diphosphate (ThiL catalyzes the ATP-dependent phosphorylation of thiamin monophosphate to form thiamin diphosphate, the active form of vitamin B1); Aquifex aeolicus [McCulloch 2008]
- ATP + thiamine phosphate -> ADP + thiamine diphosphate (enzyme is involved in thiamin diphosphate biosynthesis); Escherichia coli [Melnick 2003]
- ATP + thiamine phosphate -> ADP + thiamine diphosphate (enzyme plays an important role in the thiamine diphosphate biosynthetic pathway, thiamine diphosphate is the regulatory molecule for thiamine synthesis and predicts the existence of a sensor/regulatory protein); Salmonella enterica subsp. enterica serovar Typhimurium [Webb 1997]

Substrates and products:
- oxythiamine, pyrithiamine, and amprolium, are not phosphorylated; Pseudomonas aeruginosa [Kim 2020]
- ADP + thiamine phosphate -> ? (poor substrate); Escherichia coli [Nishino 1972]
- ATP + oxythiamine monophosphate -> ADP + ?; Pseudomonas aeruginosa [Kim 2020]
- ATP + thiamine phosphate -> ADP + thiamine diphosphate (no substrates: thiamine, GTP, CTP, UTP, AMP); Escherichia coli, Salmonella enterica subsp. enterica serovar Typhimurium [Nishino 1972, Webb 1997]
- ATP + thiamine phosphate -> ADP + thiamine diphosphate (random bi-bi mechanism. Thiamine diphosphate is not further phosphorylated by ThiL); Pseudomonas aeruginosa [Kim 2020]
- ATP + thiamine phosphate -> ADP + thiamine diphosphate (substrate and product binding site structures, conformational changes in ThiL upon substrate binding, overview); Aquifex aeolicus [McCulloch 2008]
- ITP + thiamine phosphate -> ? (poor substrate); Escherichia coli [Nishino 1972]

Cofactors:
- ATP; Aquifex aeolicus, Pyrobaculum calidifontis [McCulloch 2008, Hayashi 2015]

Metals and ions:
- no activation by Ba2+, Ca2+, Cu2+, Cs+, Li+, Na+; Escherichia coli [Nishino 1972]
- no effects of K+ on the enzyme at 0.1-0.5 M; Pyrobaculum calidifontis [Hayashi 2015]
- Co2+ (requirement, about 95% as effective as Mg2+); Escherichia coli [Nishino 1972]
- Fe2+ (activation, about 10% as effective as Mg2+); Escherichia coli [Nishino 1972]
- K+ (activation); Escherichia coli [Nishino 1972]
- Mg2+; Aquifex aeolicus [McCulloch 2008]
- Mg2+ (required); Pyrobaculum calidifontis [Hayashi 2015]
- Mg2+ (requirement); Escherichia coli [Nishino 1972]
- Mn2+ (activation, about 30% as effective as Mg2+); Escherichia coli [Nishino 1972]
- NH4+ (activation); Escherichia coli [Nishino 1972]
- Rb+ (activation); Escherichia coli [Nishino 1972]
- Zn2+ (activation, about 30% as effective as Mg2+); Escherichia coli [Nishino 1972]

Inhibitors (-):
- no inhibition by phosphate, KCN, iodoacetic acid, arsenate or arsenite; Escherichia coli [Nishino 1972]
- 5-hydroxyindolacetic acid (uncompetitive inhibitor); Pseudomonas aeruginosa [Kim 2020]
- ADP (product inhibition); Escherichia coli [Nishino 1972]
- AMP; Escherichia coli [Nishino 1972]
- AMP (the mode of AMP inhibition is uncompetitive for both thiamine phosphate and ATP); Pyrobaculum calidifontis [Hayashi 2015]
- Cs+ (antagonizes stimulation by K+); Escherichia coli [Nishino 1972]
- diphosphate; Escherichia coli [Nishino 1972]
- EDTA; Escherichia coli [Nishino 1972]
- Li+ (antagonizes stimulation by K+); Escherichia coli [Nishino 1972]
- N-ethylmaleimide; Escherichia coli [Nishino 1972]
- Na+ (antagonizes stimulation by K+); Escherichia coli [Nishino 1972]
- NaF (weak); Escherichia coli [Nishino 1972]
- oxythiamine; Escherichia coli [Nishino 1972]
- PCMB (2-mercaptoethanol reverses); Escherichia coli [Nishino 1972]
- pyrithiamine; Escherichia coli [Nishino 1972]
- Pyrithiamine phosphate; Escherichia coli [Nishino 1972]
- thiamine; Escherichia coli [Nishino 1972]
- WAY213613 (noncompetitive inhibitor); Pseudomonas aeruginosa [Kim 2020]

Ki:
- 0.0134 mM for WAY213613 (pH 8.0, temperature not specified in the publication); Pseudomonas aeruginosa [Kim 2020]
- 0.114 mM for 5-hydroxyindolacetic acid (pH 8.0, temperature not specified in the publication); Pseudomonas aeruginosa [Kim 2020]
- 0.36 mM for pyrithiamine (pH 7.5, 37°C); Escherichia coli [Nishino 1972]
- 0.53 mM for AMP (with ATP, pH 7.0, 100°C, recombinant His-tagged wild-type enzyme); Pyrobaculum calidifontis [Hayashi 2015]
- 0.56 mM for AMP (with thiamine phosphate, pH 7.0, 100°C, recombinant His-tagged wild-type enzyme); Pyrobaculum calidifontis [Hayashi 2015]

KM:
- 0.000043 mM for thiamine phosphate (pH 7.0, 100°C, recombinant His-tagged mutant S196A); Pyrobaculum calidifontis [Hayashi 2015]
- 0.00013 mM for ATP (pH 7.0, 100°C, recombinant His-tagged mutant S196A); Pyrobaculum calidifontis [Hayashi 2015]
- 0.0002 mM for thiamine phosphate (pH 7.0, 100°C, recombinant His-tagged wild-type enzyme); Pyrobaculum calidifontis [Hayashi 2015]
- 0.0011 mM for thiamine phosphate (pH 7.5, 37°C); Escherichia coli [Nishino 1972]
- 0.0013 mM for thiamine phosphate (pH 7.0, 100°C, recombinant His-tagged mutant R136M); Pyrobaculum calidifontis [Hayashi 2015]
- 0.008 mM for thiamine phosphate (pH 8.0, temperature not specified in the publication); Pseudomonas aeruginosa [Kim 2020]
- 0.039 mM for ATP (pH 7.0, 100°C, recombinant His-tagged wild-type enzyme); Pyrobaculum calidifontis [Hayashi 2015]
- 0.111 mM for ATP (pH 8.0, temperature not specified in the publication); Pseudomonas aeruginosa [Kim 2020]
- 0.152 mM for oxythiamine monophosphate (pH 8.0, temperature not specified in the publication); Pseudomonas aeruginosa [Kim 2020]
- 0.27 mM for ATP (pH 7.5, 37°C); Escherichia coli [Nishino 1972]
- 0.28 mM for ATP (pH 7.0, 100°C, recombinant His-tagged mutant R136M); Pyrobaculum calidifontis [Hayashi 2015]

kcat:
- 0.006 s-1 for thiamine phosphate (pH 7.0, 100°C, recombinant His-tagged mutant S196A); Pyrobaculum calidifontis [Hayashi 2015]
- 0.063 s-1 for thiamine phosphate (pH 7.0, 100°C, recombinant His-tagged wild-type enzyme); Pyrobaculum calidifontis [Hayashi 2015]
- 0.092 s-1 for thiamine phosphate (pH 7.0, 100°C, recombinant His-tagged mutant R136M); Pyrobaculum calidifontis [Hayashi 2015]

kcat/KM:
- 0.33 mM-1 s-1 for ATP (pH 7.0, 100°C, recombinant His-tagged mutant R136M); Pyrobaculum calidifontis [Hayashi 2015]
- 1.6 mM-1 s-1 for ATP (pH 7.0, 100°C, recombinant His-tagged wild-type enzyme); Pyrobaculum calidifontis [Hayashi 2015]
- 140 mM-1 s-1 for thiamine phosphate (pH 7.0, 100°C, recombinant His-tagged mutant S196A); Pyrobaculum calidifontis [Hayashi 2015]
- 320 mM-1 s-1 for thiamine phosphate (pH 7.0, 100°C, recombinant His-tagged wild-type enzyme); Pyrobaculum calidifontis [Hayashi 2015]
- 46 mM-1 s-1 for ATP (pH 7.0, 100°C, recombinant His-tagged mutant S196A); Pyrobaculum calidifontis [Hayashi 2015]
- 68 mM-1 s-1 for thiamine phosphate (pH 7.0, 100°C, recombinant His-tagged mutant R136M); Pyrobaculum calidifontis [Hayashi 2015]

Specific activity:
- 0.000197 µmol/min/mg; Escherichia coli [Nishino 1972]

Function:
- residue Ser196 plays a pivotal role in the catalytic process; Pyrobaculum calidifontis [Hayashi 2015]
- drug target (the enzyme represents a potential drug target for the development of an augmented repertoire of antibiotics against Pseudomonas aeruginosa); Pseudomonas aeruginosa [Kim 2020]
- metabolism (biosynthesis pathways of thiamine, thiamine phosphate, and thiamine diphosphate, overview); Pyrobaculum calidifontis [Hayashi 2015]
- physiological function (in this archaeon, the phosphorylation of thiamine phosphate is the only way to synthesize thiamine diphosphate, it cannot use exogenous thiamine and direct diphosphorylation for the salvage synthesis of thiamine diphosphate); Pyrobaculum calidifontis [Hayashi 2015]

Localisation:
- soluble; Escherichia coli, Pyrobaculum calidifontis [Nishino 1972, Hayashi 2015]

Variants:
- R136M (site-directed mutagenesis, the mutant shows 80% reduced activity compared to the wild-type); Pyrobaculum calidifontis [Hayashi 2015]
- S196A (site-directed mutagenesis, the mutant shows 90% reduced activity compared to the wild-type); Pyrobaculum calidifontis [Hayashi 2015]

Subunits:
- dimer (SDS-PAGE and gel filtration, neither R136 nor S196 are important for enzyme dimerization); Pyrobaculum calidifontis [Hayashi 2015]
- monomer (1 * 35000, SDS-PAGE); Salmonella enterica subsp. enterica serovar Typhimurium [Webb 1997]

Molecular weight:
- 35000 Da (recombinant enzyme, amino acid sequence); Salmonella enterica subsp. enterica serovar Typhimurium [Webb 1997]

pH optimum:
- 7; Pyrobaculum calidifontis [Hayashi 2015]
- 8; Escherichia coli [Nishino 1972]

Temperature optimum:
- 120 °C; Pyrobaculum calidifontis [Hayashi 2015]

Temperature range:
- 80-120 °C (10% of maximal activity at 80°C, 50% at 100°C, maximal activity at 120°C, inactive on ice); Pyrobaculum calidifontis [Hayashi 2015]

Thermal stability:
- 100 °C (purified recombinant ThiL protein, loss of about 45% activity after 15 min at 100°C and 20% after 60 min, ATP can partially stabilize the activity, addition of 0.5 M NaCl or 0.5 M KCl to the enzyme solution does not improve the thermostability); Pyrobaculum calidifontis [Hayashi 2015]

Stability:
- ATP stabilizes the enzyme; Pyrobaculum calidifontis [Hayashi 2015]
- glycerol stabilizes during purification; Escherichia coli [Nishino 1972]

Storage:
- -20°C, 3 days, t1/2: 10 days; Escherichia coli [Nishino 1972]

Crystal structure:
- purified recombinant enzyme in complex with nonhydrolyzable AMP-PCP and TMP, or with the reaction products ADP and TPP, ThiL is incubated with 4 mM AMP-PCP or ATP and 4 mM MgCl2 on ice for 1 h prior to crystallization experiments, optimized conditions for the ThiL binary complexes include 100 mM HEPES, pH 7.4, 6-11% isopropyl alcohol, 200 mM NaCl, and 4-6% 2-methyl-2,4-pentanediol, 100 mM CaCl2 is used as an additive in a 1:9 ratio with the reservoir solution, TMP is soaked into the co-crystallized ThiL and AMP-PCP crystals by transferring the crystals to a solution containing the mother liquor and 20 mM TMP and allowing the crystals to soak for 5 min before being frozen. To obtain ThiL ADP-TPP crystals, ThiL is incubated on ice with 4 mM ADP, 4 mM TPP, and 4 mM MgCl2, optimized conditions for the product complex include 100 mM imidazole, pH 8.0, 7-10% PEG 8000, and 100-250 mM Ca(C2H3O2)2, 3-7 days, cryoprotection by 15% ethylene glycol, X-ray diffraction structure determination and analysis at 1.5-2.6 A resolution; Aquifex aeolicus [McCulloch 2008]
- sitting drop method, crystal structures of thiamine monophosphate kinase in complex with a pair of substrates TMP and a non-hydrolyzable adenosine triphosphate analog, and in complex with a pair of products TPP and adenosine diphosphate; Acinetobacter baumannii [Sullivan 2019]

Cloning:
- construction of the thiamine monophosphate kinase (thiL) overexpression plasmid, overexpression from pCLK710; Escherichia coli [Melnick 2003]
- encoded by thiL, thiL is not transcriptionally regulated by thiamine or thiamine diphosphate; Salmonella enterica subsp. enterica serovar Typhimurium [Webb 1997]
- expression in Escherichia coli; Aquifex aeolicus [McCulloch 2008]
- expression in Escherichia coli BL21; Pseudomonas aeruginosa [Kim 2020]
- expression in Escherichia coli Rosetta BL21(DE3)R3; Acinetobacter baumannii [Sullivan 2019]
- gene THI80 or Pcal_0657, sequence comparisons, recombinant expression of His-tagged wild-type and mutant enzymes in Escherichia coli strain BL21(DE3), subcloning in Escherichia coli strain DH5alpha; Pyrobaculum calidifontis [Hayashi 2015]

Purification:
- partial; Escherichia coli [Nishino 1972, Melnick 2003]
- recombinant His-tagged wild-type and mutant enzymes from Escherichia coli strain BL21(DE3) by metal affinity chromatography and ultrafiltration; Pyrobaculum calidifontis [Hayashi 2015]

Names used:
- ThiL is a member of a small ATP binding superfamily; Aquifex aeolicus [McCulloch 2008]
- thiamin monophosphate kinase; Escherichia coli, Aquifex aeolicus [Melnick 2003, McCulloch 2008]
- thiamin phosphate kinase; Escherichia coli, Pyrobaculum calidifontis [Melnick 2003, Hayashi 2015]
- thiamin pyrophosphokinase; Pyrobaculum calidifontis [Hayashi 2015]
- thiamine monophosphate kinase; Pseudomonas aeruginosa, Acinetobacter baumannii [Kim 2020, Sullivan 2019]
- ThiL; Aquifex aeolicus, Pyrobaculum calidifontis, Pseudomonas aeruginosa [McCulloch 2008, Hayashi 2015, Kim 2020]
- TP kinase; Pyrobaculum calidifontis [Hayashi 2015]

References:
[Nishino 1972] Nishino, H. Biogenesis of cocarboxylase in Escherichia coli. Partial purification and some properties of thiamine monophosphate kinase (1972), J. Biochem., 72, 1093-1100.
[Webb 1997] Webb, E.; Downs, D. Characterization of thiL, encoding thiamin-monophosphate kinase, in Salmonella typhimurium (1997), J. Biol. Chem., 272, 15702-15707.
[Melnick 2003] Melnick, J.S.; Sprinz, K.I.; Reddick, J.J.; Kinsland, C.; Begley, T.P. An efficient enzymatic synthesis of thiamin pyrophosphate (2003), Bioorg. Med. Chem. Lett., 13, 4139-4141.
[McCulloch 2008] McCulloch, K.M.; Kinsland, C.; Begley, T.P.; Ealick, S.E. Structural studies of thiamin monophosphate kinase in complex with substrates and products (2008), Biochemistry, 47, 3810-3821.
[Hayashi 2015] Hayashi, M.; Nosaka, K. Characterization of thiamin phosphate kinase in the hyperthermophilic archaeon Pyrobaculum calidifontis (2015), J. Nutr. Sci. Vitaminol., 61, 369-374.
[Kim 2020] Kim, H.J.; Lee, H.; Lee, Y.; Choi, I.; Ko, Y.; Lee, S.; Jang, S. The ThiL enzyme is a valid antibacterial target essential for both thiamine biosynthesis and salvage pathways in Pseudomonas aeruginosa (2020), J. Biol. Chem., 295, 10081-10091 .
[Sullivan 2019] Sullivan, A.H.; Dranow, D.M.; Horanyi, P.S.; Lorimer, D.D.; Edwards, T.E.; Abendroth, J. Crystal structures of thiamine monophosphate kinase from Acinetobacter baumannii in complex with substrates and products (2019), Sci. Rep., 9, 4392 .